One subsystem of iECBD_1354, a genome-scale metabolic model of Escherichia coli 'BL21-Gold(DE3)pLysS AG': 14 reactions and 21 genes.

1. Fumarate reductase, EC 1.3.99.1
   2-Demethylmenaquinol 8 + Fumarate => 2-Demethylmenaquinone 8 + Succinate  (cytosol)
   Genes: ECBD_3878 and ECBD_3877 and ECBD_3876 and ECBD_3875
   MetaNetX MNXR99639

2. Succinyl-CoA synthetase (ADP-forming), EC 6.2.1.5
   ATP + Coenzyme A + Succinate <=> ADP + Phosphate + Succinyl-CoA  (cytosol)
   Genes: ECBD_2933 and ECBD_2932
   Rhea 17664, 17663; KEGG R00405; MetaNetX MNXR104635

3. Fumarase, EC 4.2.1.2
   Fumarate + H2O <=> L-Malate  (cytosol)
   Genes: ECBD_2034 or ECBD_2035
   Rhea 12463, 12461; KEGG R01082; MetaNetX MNXR99705

4. Malate dehydrogenase, EC 1.1.1.37, 1.1.1.299
   L-Malate + Nicotinamide adenine dinucleotide <=> H+ + Nicotinamide adenine dinucleotide - reduced + Oxaloacetate  (cytosol)
   Genes: ECBD_0511
   Rhea 21432, 21433; KEGG R00342; MetaNetX MNXR101439

5. Citrate synthase, EC 2.3.3.16, 2.3.3.1, 2.3.3.3
   Acetyl-CoA + H2O + Oxaloacetate => Citrate + Coenzyme A + H+  (cytosol)
   Genes: ECBD_2941
   Rhea 16847, 16846; KEGG R00351; MetaNetX MNXR96920

6. Aconitase (half-reaction A, Citrate hydro-lyase), EC 4.2.1.3
   Citrate <=> Cis-Aconitate + H2O  (cytosol)
   Genes: ECBD_3501 or ECBD_2343
   Rhea 10230, 10229; KEGG R01325; MetaNetX MNXR95386

7. Aconitase (half-reaction B, Isocitrate hydro-lyase), EC 4.2.1.3
   Cis-Aconitate + H2O <=> Isocitrate  (cytosol)
   Genes: ECBD_3501 or ECBD_2343
   Rhea 22145, 22144; KEGG R01900; MetaNetX MNXR95387

8. Isocitrate dehydrogenase (NADP), EC 1.1.1.42
   Isocitrate + Nicotinamide adenine dinucleotide phosphate <=> 2-Oxoglutarate + CO2 + Nicotinamide adenine dinucleotide phosphate - reduced  (cytosol)
   Genes: ECBD_2463
   Rhea 19629, 19630; KEGG R00267; MetaNetX MNXR100781

9. 2-Oxogluterate dehydrogenase, EC 1.2.1.52, 2.3.1.61, 1.8.1.4, 1.2.4.2
   2-Oxoglutarate + Coenzyme A + Nicotinamide adenine dinucleotide => CO2 + Nicotinamide adenine dinucleotide - reduced + Succinyl-CoA  (cytosol)
   Genes: ECBD_3503 and ECBD_2935 and ECBD_2934
   Rhea 27789, 27788; KEGG R08549; MetaNetX MNXR95655

10. Citrate lyase, EC 4.1.3.6
   Citrate => Acetate + Oxaloacetate  (cytosol)
   Genes: (ECBD_3037 and ECBD_3036 and ECBD_3035) and ECBD_3038
   Rhea 10763, 10762; KEGG R00362; MetaNetX MNXR96731

11. Malate oxidase, EC 1.1.5.4
   L-Malate + O2 <=> Hydrogen peroxide + Oxaloacetate  (cytosol)
   Rhea 10513, 10512; KEGG R00360; MetaNetX MNXR101715

12. Malate dehydrogenase (ubiquinone 8 as acceptor)
   L-Malate + Ubiquinone-8 => Oxaloacetate + Ubiquinol-8  (cytosol)
   Genes: ECBD_1449
   Rhea 29084, 29086; MetaNetX MNXR101440

13. Malate dehydrogenase (menaquinone 8 as acceptor)
   L-Malate + Menaquinone 8 => Menaquinol 8 + Oxaloacetate  (cytosol)
   Genes: ECBD_1449
   Rhea 29090, 29089; MetaNetX MNXR101441

14. Fumarate reductase
   Fumarate + Menaquinol 8 => Menaquinone 8 + Succinate  (cytosol)
   Genes: ECBD_3878 and ECBD_3877 and ECBD_3876 and ECBD_3875
   Rhea 29216, 29215; MetaNetX MNXR99637

Genes: ECBD_3501, ECBD_2343, ECBD_3503, ECBD_2935, ECBD_2934, ECBD_3037, ECBD_3036, ECBD_3035, ECBD_3038, ECBD_2941, ECBD_3878, ECBD_3877, ECBD_3876, ECBD_3875, ECBD_2034, ECBD_2035, ECBD_2463, ECBD_0511, ECBD_1449, ECBD_2933, ECBD_2932

Subsystem: Citric Acid Cycle